Reaction: ATP:xylitol 5-phosphotransferase
KEGG reaction R02136

## Equation
ATP + Xylitol <=> ADP + Xylitol 5-phosphate

## Compounds
- ATP (C00002, C10H16N5O13P3)
- ADP (C00008, C10H15N5O10P2)
- Xylitol (C00379, C5H12O5)
- Xylitol 5-phosphate (C02895, C5H13O8P)

## Substrate-product pairs
- ATP / ADP (RC00002)
- Xylitol / Xylitol 5-phosphate (RC00017)

## Enzymes
- xylitol kinase (EC 2.7.1.122)

## Cross-references
- RHEA: 20212
